ATAD5
Type: protein
Organism: Homo sapiens
Identifier: Q96QE3
Protein name: ATPase family AAA domain-containing protein 5

Curated causal relations that act on it:
1. CDK1 (Cyclin-dependent kinase 1) down-regulates the activity of ATAD5 by phosphorylation at Ser653 (TVPFDSEsPIRMKFT).
  Evidence (PMID 31875566; Homo sapiens, HEK-293 cell): To determine whether mitotic CDK phosphorylates ATAD5, a CDK1 inhibitor (RO3306) was applied to nocodazole-arrested cells (Figure S3F). CDK1 inhibition resulted in a loss of S653 phosphorylation (Figure S3F). These data meant that the S653 residue in the BET BD of ATAD5 is phosphorylated by mitotic CDK. This result suggested that the BRD4-ATAD5 interaction is inhibited during mitosis.